Cystathionine gamma-lyase (gene CTH, UniProt P32929, HMDBP00538, locus 1p31.1); also called Gamma-cystathionase, Cysteine-protein sulfhydrase

Organism: Homo sapiens
Type: enzyme
EC: 4.4.1.1, 4.4.1.2
Location: Cytoplasm
General function: Involved in pyridoxal phosphate binding
Specific function: Catalyzes the last step in the trans-sulfuration pathway from methionine to cysteine. Has broad substrate specificity. Converts cystathionine to cysteine, ammonia and 2-oxobutanoate. Converts two cysteine molecules to lanthionine and hydrogen sulfide. Can also accept homocysteine as substrate. Specificity depends on the levels of the endogenous substrates. Generates the endogenous signaling molecule hydrogen sulfide (H2S), and so contributes to the regulation of blood pressure. Acts as a cysteine-protein sulfhydrase by mediating sulfhydration of target proteins: sulfhydration consists of converting -SH groups into -SSH on specific cysteine residues of target proteins such as GAPDH, PTPN1 and NF-kappa-B subunit RELA, thereby regulating their function.
Domains: Cys_Met_Meta_PP (PF01053)

Reactions
reaction R01001 (experimental data)
reaction R00782 (experimental data)
reaction R02408 (experimental data)
reaction R04770 (experimental data)
reaction R04930 (experimental data)

Pathways
3-Phosphoglycerate dehydrogenase deficiency (SMP00721); Beta-mercaptolactate-cysteine disulfiduria (SMP00499); Cystathionine Beta-Synthase Deficiency (SMP00177); Cysteine and methionine metabolism (map00270); Cysteine Metabolism (SMP00013); Cystinosis, ocular nonnephropathic (SMP00722); Dihydropyrimidine Dehydrogenase Deficiency (DHPD) (SMP00179); Dimethylglycine Dehydrogenase Deficiency (SMP00484); Dimethylglycine Dehydrogenase Deficiency (SMP00242); Gamma-cystathionase deficiency (CTH) (SMP00514); Glycine N-methyltransferase Deficiency (SMP00222); Glycine, serine and threonine metabolism (map00260); Glycine, serine and threonine metabolism (map00260); Homocysteine Degradation (SMP00455); Homocystinuria, cystathionine beta-synthase deficiency (SMP00515); Homocystinuria-megaloblastic anemia due to defect in cobalamin metabolism, cblG complementation type (SMP00570); Hyperglycinemia, non-ketotic (SMP00485); Hypermethioninemia (SMP00341); L-cysteine biosynthesis; Methionine Adenosyltransferase Deficiency (SMP00221); Methionine Metabolism (SMP00033); Methylenetetrahydrofolate Reductase Deficiency (MTHFRD) (SMP00340); Non Ketotic Hyperglycinemia (SMP00223); S-Adenosylhomocysteine (SAH) Hydrolase Deficiency (SMP00214); Sarcosinemia (SMP00244); Selenocompound metabolism (map00450); Selenocompound metabolism (map00450)

Associated metabolites
L-Cystine; Thiocysteine; 3-Mercaptopyruvic acid; L-Cysteine (PMID 16108046, 16428267, 17634391); Pyruvic acid; L-Cystathionine; 2-Ketobutyric acid; Selenocysteine; Selenocystathionine; Pyridoxal 5'-phosphate; Ammonia; Water; Hydrogen sulfide; Selenomethionine; Methaneselenol; Lanthionine

Gene Ontology
Biological process: protein homotetramerization; negative regulation of cell proliferation; negative regulation of cell growth; positive regulation of I-kappaB kinase/NF-kappaB cascade; positive regulation of NF-kappaB transcription factor activity; hydrogen sulfide biosynthetic process; transsulfuration; sulfur amino acid catabolic process; cysteine biosynthetic process; endoplasmic reticulum unfolded protein response; glutathione metabolic process; protein sulfhydration; protein-pyridoxal-5-phosphate linkage via peptidyl-N6-pyridoxal phosphate-L-lysine; cellular nitrogen compound metabolic process
Cellular component: cytosol; nucleus
Function: cofactor binding; pyridoxal phosphate binding; catalytic activity; binding
Molecular function: L-cystine L-cysteine-lyase (deaminating); L-cysteine desulfhydrase activity; homocysteine desulfhydrase activity; cystathionine gamma-lyase activity; cystathionine beta-lyase activity; pyridoxal phosphate binding
Process: cellular amino acid and derivative metabolic process; cellular amino acid metabolic process; cellular metabolic process; metabolic process

References
PMID 15489334, PMID 16710414, PMID 17525332, PMID 1339280, PMID 10212249, PMID 19261609, PMID 19019829, PMID 12574942, PMID 18476726